MNXR130009: alcohol dehydrogenase

Reaction: NADH (MNXM10) + H(+) (MNXM1) + hexan-2-one (MNXM35398) = R-(-)-2-Hexanol (MNXM168969) + NAD(+) (MNXM8)
Mass and charge balanced.
Compounds:
- NADH (MNXM10; chebi:57945), C21H27N7O14P2, charge -2, SMILES NC(=O)C1=CN([C@@H]2O[C@H](COP(=O)([O-])OP(=O)([O-])OC[C@H]3O[C@@H](N4C=NC5=C4N=CN=C5N)[C@H](O)[C@@H]3O)[C@@H](O)[C@H]2O)C=CC1
- H(+) (MNXM1; mnx:PROTON), H, charge 1, SMILES [H+]
- hexan-2-one (MNXM35398; chebi:89206), C6H12O, charge 0, SMILES CCCCC(C)=O
- R-(-)-2-Hexanol (MNXM168969; sabiorkM:25810), C6H14O, charge 0, SMILES CCCC[C@@H](C)O
- NAD(+) (MNXM8; chebi:57540), C21H26N7O14P2, charge -1, SMILES NC(=O)C1=CC=C[N+]([C@@H]2O[C@H](COP(=O)([O-])OP(=O)([O-])OC[C@H]3O[C@@H](N4C=NC5=C4N=CN=C5N)[C@H](O)[C@@H]3O)[C@@H](O)[C@H]2O)=C1
EC numbers: 1.1.1.1 (alcohol dehydrogenase)

The same reaction in each source database:
- SABIO-RK 10753: NAD+ + R-(-)-2-Hexanol = NADH + H+ + 2-Hexanone
